Organism: Carboxydothermus hydrogenoformans (strain ATCC BAA-161 / DSM 6008 / Z-2901)

Sub-pathway: S-adenosyl-L-methionine from L-methionine
Step 1 of 1: S-adenosylmethionine synthase, gene metK (CHY_0138), UniProt Q3AFS4, EC 2.5.1.6
  L-methionine + ATP + H2O = S-adenosyl-L-methionine + phosphate + diphosphate [RHEA:21080]
  Cofactors: Mg(2+), K(+)
  Location: Cytoplasm
  Evidence for the pathway: by sequence model

Pathway: S-adenosyl-L-methionine biosynthesis (amino-acid biosynthesis) in Carboxydothermus hydrogenoformans (strain ATCC BAA-161 / DSM 6008 / Z-2901).
